EC 4.6.1.2: guanylate cyclase (BRENDA) (part 9 of 20)
Reaction: GTP = 3',5'-cyclic GMP + diphosphate

Inhibitors (-) (continued):
- 4H-8-bromo-1,2,4-oxadiazolo(3,4-d)benz(b)(1,4)oxazin-1-one (NS-2028, a soluble guanylyl cyclase inhibitor, complete inhibition at 0.01 mM); Homo sapiens [Morbidelli 2010]
- 4H-8-bromo-1,2,4-oxadiazolo(3,4-d)benz(b)(1,4)oxazin-1-one (i.e. NS-2028, acts via the heme domain); Bos taurus, Canis lupus familiaris, Homo sapiens, Mus musculus, Oryctolagus cuniculus, Ovis aries, Rattus norvegicus, Sus scrofa [Hoenicka 2008]
- 6-(ethoxymethyl)-1-methyl-1,4,5,6-tetrahydropyrrolo[2,3-g]indazole; Rattus norvegicus [Spyridonidou 2009]
- 6-(ethoxymethyl)-1-phenyl-1,4,5,6-tetrahydropyrrolo[2,3-g]indazole; Rattus norvegicus [Spyridonidou 2009]
- 6-(ethoxymethyl)-5,6-dihydro-4H-[1,2]oxazolo[5,4-e]indole; Rattus norvegicus [Spyridonidou 2009]
- 6-(ethoxymethyl)-6H-[1,2]oxazolo[5,4-e]indole; Rattus norvegicus [Spyridonidou 2009]
- 6-anilino-5,8-quinolinedione; Bos taurus, Canis lupus familiaris, Homo sapiens, Mus musculus, Oryctolagus cuniculus, Ovis aries, Rattus norvegicus, Sus scrofa [Hoenicka 2008]
- 6-anilino-quinoline-5-8-quinone (decreases infectivity of promastigotes); Leishmania donovani [Karmakar 2006]
- 6H-[1,2,4]oxadiazolo[4,3-d]pyrido[3,2-b][1,4]oxazin-9-one; Rattus norvegicus [von Wantoch Rekowski 2010]
- 8-(4-methoxyphenyl)-4H-[1,2,4]oxadiazolo[3,4-c][1,4]-benzoxazin-1-one; Rattus norvegicus [von Wantoch Rekowski 2010]
- 8-[3-(trifluoromethyl)phenyl]-4H-[1,2,4]oxadiazolo[3,4-c]-benzoxazin-1-one; Rattus norvegicus [von Wantoch Rekowski 2010]
- 8-aza-3ATP (inhibition of basal and sodium nitroprusside activated sGC activity); Homo sapiens [Ruiz-Stewart 2004]
- 8-bromo-4H-[1,2,4]oxadiazolo[3,4-c][1,4]benzoxazin-1-one (i.e. NS-2028, a selective sGC inhibitor, 95% inhibition of enzyme activity at 0.01 mM, inhibits cell proliferation); Homo sapiens [Haramis 2008]
- 8-bromo-4H-[1,2,4]oxadiazolo[3,4-c]benzoxazin-1-one (NS 2028); Rattus norvegicus [von Wantoch Rekowski 2010]
- 8-bromo-cGMP; Mus musculus [Dhaese 2008a]
- 8-oxoguanosine triphosphate (i.e. oxo8GTP, a potent competitive inhibitor of nitric oxide-stimulated soluble guanylyl cyclase); Rattus norvegicus [Bolin 2009]
- 8-oxoguanosine triphosphate (i.e. oxo8GTP, a potent inhibitor of nitric oxide-stimulated soluble guanylyl cyclase); Bos taurus [Bolin 2009]
- 9-chloro-12-oxo-6,12-dihydroquinazolino[2,3-c][1,4]-benzoxazine; Rattus norvegicus [von Wantoch Rekowski 2010]
- [1,2,4]-oxadiazolo[4,3-a]quinoxalin-1-one; Rattus norvegicus, Bos taurus, Canis lupus familiaris, Homo sapiens, Mus musculus, Oryctolagus cuniculus, Ovis aries, Sus scrofa, Lymnaea stagnalis [Jebelovszki 2008, Hoenicka 2008, Ruiz-Torres 2009, Ribeiro 2008, Dhaese 2008a, Fusi 2008]
- [1,2,4]-oxadiazolo[4,3-a]quinoxalin-1-one (i.e. QDC, a selective sGC inhibitor, inhibits cell proliferation); Homo sapiens [Haramis 2008]
- [1,2,4]-oxadiazolo[4,3-a]quinoxalin-1-one (inhibits the enzyme and the enzyme activating effect of sodium nitroprusside); Mus musculus [Zhou 2008a]
- [1,2,4]oxadiazolo[4,3-a]quinoxalin-1-one; Rattus norvegicus [Knorr 2008]
- adenosine 5'-beta,gamma-imido triphosphate (competitive inhibitor, reduces the Bmax for the binding of guanosine 5'-beta,gamma-methylene triphosphate, is tightly and selectively associated with the high affinity site); Bos taurus [Yazawa 2006]
- adenosine-5'-tetraphosphate basal activity of wild-type enzyme is considerably less sensitive than NO-stimulated wild-type activity; Rattus norvegicus [Chang 2005]
- ADP; Rattus norvegicus [De Jonge 1975, Hardman 1969]
- ADPbetaS basal activity of wild-type enzyme is considerably less sensitive than NO-stimulated wild-type activity; Rattus norvegicus [Chang 2005]
- aldosterone (diminishes GC activity by activating NADPH oxidase in bovine aortic VSMC to increase ROS levels and induce oxidative posttranslational modification of Cys122, a beta1-subunit cysteinyl residue); Bos taurus [Maron 2009]
- ATP; Rattus norvegicus, Bos taurus, Homo sapiens, Mus musculus [Zwiller 1981, Spruill 1979, Tsai 1978, Krishnan 1978, Asano 1977, Durham 1976, De Jonge 1975, Hardman 1969]
- ATP (80% inhibition at 0.1 mM, affects C-type NP 1-53 stimulation of the enzyme, in the presence of Mn2+ inhibition of mastoparan-induced activation of the enzyme); Bos taurus [Alfonzo 2006]
- ATP (allosteric inhibition of basal and sodium nitroprusside activated sGC activity); Homo sapiens [Ruiz-Stewart 2004]
- ATP (in solubilized membranes ATP exerts an inhibitory role on basal and atrial natriuretic peptide 1-28-induced GC activity); Rattus norvegicus [Woodard 2006]
- ATP (inhibition by ATP of GC activity stimulated by NO); Bos taurus [Roy 2008]
- ATP (inhibits the enzyme by 70% at 1 mM in presence of stoichiometric concentrations of NO); Manduca sexta [Hu 2008]
- ATP (mechanism involving ATP pre-binding is physiologically relevant to activation of retinal guanylate cyclase, inhibition at high concentrations); Bos taurus [Yamazaki 2005]
- atrial natriuretic peptide (elicits GC-A desensitization, can induce decreased GC-A activity in MA-10 Leydig cells, based on mechanisms directly affecting the hormone responsiveness of the receptor. Protein kinase A blocks homologous atrial natriuretic peptide induced desensitization, in which cGMP is generated as second messenger); Mus musculus [Mueller 2006]
- Ba2+; Bos taurus, Homo sapiens [Krishnan 1978, Boehme 1974]
- BaY 63-2521 (the sGC inhibitor gives apositive effect in severe pulmonary hypertention patients); Homo sapiens [Hoenicka 2008]
- benzamidine; Bos taurus [Gorczyca 1994]
- BODIPY-FL-GTPgammaS; Bos taurus [Gille 2004]
- Ca2+; Dictyostelium discoideum, Bos taurus, Caulobacter vibrioides, Ambystoma tigrinum, Mus musculus [Janssens 1988, Fleischman 1979, Krishnan 1978, Hakki 1990, Sun 1974, Koutalos 1995, Veltman 2004, Peshenko 2011]
- Ca2+ (0.00005 mM, 50% inhibition); Dictyostelium discoideum [Roelofs 2002]
- Ca2+ (0.0002 mM, 50% inhibition); Dictyostelium sp. [Roelofs 2002]
- Ca2+ (1-2 mM); Rattus norvegicus [Craven 1976]
- Ca2+ (inhibition of both, the basal and NO-stimulated forms of sGC, competitive vs. Mg2+, noncompetitive vs. MgGTP); Bos taurus [Serfass 2001]
- Ca2+ (modulates the membrane guanylate cyclase transduction machinery by both inhibiting and stimulating it involving the guanylate cyclae, the guanylate cyclase activating protein type 1, S100B, and neurocalcin delta, mechanism, overview); Homo sapiens [Jankowska 2008]
- Ca2+ (the enzyme is inhibited by high intracellular Ca2+ concentration); Homo sapiens [Ramanathan 2011]
- Ca2+ ionophore A23187 (Ca2+-dependent inhibition of sGC can be achieved with the Ca2+ ionophore A23187 (0.01 mM)); Bos taurus [James 2009]
- Caffeine; Caulobacter vibrioides [Sun 1974]
- Calmidazolium (uncompetitive inhibition, time-dependent inhibition at 0.03 mM, pre-treatment of sGC with calmidazolium, followed by filtration, causes an 80% inhibition of sGC activation by nitric oxide and a 23% inhibition of activation by protoporphyrin IX); Bos taurus [James 2009]
- Cd2+; Rattus norvegicus, Bos taurus [Zwiller 1981, White 1974, Hardman 1969]
- CO (forms stable complexes with Gyc-88E(1-597), inhibits 2.9fold); Drosophila melanogaster [Huang 2007]
- Co2+; Bos taurus, Homo sapiens [Krishnan 1978, Boehme 1974]
- CTP; Rattus norvegicus [Zwiller 1981, Tsai 1978]
- Cu2+; Rattus norvegicus, Homo sapiens [Zwiller 1981, Boehme 1974]
- CuSO4; Bos taurus [Schrammel 1996]
- cystamine; Didelphis albiventris [Matsuda 2008]
- D-myo-inositol 1,4,5-trisphosphate; Dictyostelium discoideum [Janssens 1988]
- dATP; Mus musculus [Durham 1976]
- dGTP; Mus musculus, Rattus norvegicus [Durham 1976, Hardman 1969]
- diphosphate; Rattus norvegicus, Bos taurus, Caulobacter vibrioides, Rhinella marina [Nakane 1978, Hakki 1990, Sun 1974, Hayashi 1991]
- diphosphate (competitive inhibition); Homo sapiens [Lee 2000]
- DNIC-G (a dinitrosyl iron complex, solutions contain 18fold molar excess of free thiosulfate, inhibition of the NO-stimulated enzyme, inhibited by GSH); Bos taurus [Mayer 2008]
- DNIC-Y (a dinitrosyl iron complex, no free thiosulfate in solutions of the binuclear complex DNIC-Y, inhibition of the NO-stimulated enzyme, inhibited by GSH); Bos taurus [Mayer 2008]
- F-; Caulobacter vibrioides [Sun 1974]
- Fe2+; Homo sapiens [Boehme 1974]
- Fe3+; Homo sapiens [Boehme 1974]
- GDPbetaS basal activity of wild-type enzyme is considerably less sensitive than NO-stimulated wild-type activity; Rattus norvegicus [Chang 2005]
- glycerol; Dictyostelium discoideum [Janssens 1988]
- Go6976 (competitive inhibitor. Go6976 reduces GTP binding to the catalytic site of isoforms GC-A and GC-B. Inhibition of isoform GC-B is minimal in the absence of ATP and 1 mM ATP increases the inhibition 4fold); Homo sapiens [Robinson 2011]
- GTPgammaS (inhibits mastoparan-induced activation); Bos taurus [Alfonzo 2006]
- guanosine 5'-(beta,gamma-imido)triphosphate; Rhinella marina [Hayashi 1991]
- guanosine tetrakisphosphate; Bos taurus [Gorczyca 1994]
- guanosine-5'-tetraphosphate basal activity of wild-type enzyme is considerably less sensitive than NO-stimulated wild-type activity; Rattus norvegicus [Chang 2005]
- guanylyl cyclase activating protein 1 (GCAP1, a Ca2+/Mg2+-binding protein, metal binding in EF-hand 4 has no role in the primary attachment of GCAP1 to the cyclase, it only triggers the activator-to-inhibitor functional switch in GCAP1, differential binding of GCAP1 mutants, e.g. E75Q/E111Q/E155Q or D100N/D102G mutants, to RetGC1 in HEK-293 cells, overview); Homo sapiens [Peshenko 2008]
- H2O2 (diminishes GC activity by activating NADPH oxidase in bovine aortic VSMC to increase ROS levels and induce oxidative posttranslational modification of Cys122, a beta1-subunit cysteinyl residue); Bos taurus [Maron 2009]
- Hg2+; Rattus norvegicus, Homo sapiens, Bos taurus [Zwiller 1981, Boehme 1974, White 1974, Hardman 1969]
- HS-142-1 (natriuretic peptide released from the heart with acute heart failure target particulate GC, results in a decrease in UNaV and cGMP excretion together with a reduction in glomerular filtration rate and an increase in distal fractional tubular sodium reabsorption); Canis lupus familiaris [Martin 2007]
- Imidazole-HCl; Mus musculus [Durham 1976]
- ITP; Bos taurus, Mus musculus, Rattus norvegicus [Krishnan 1978, Durham 1976, Hardman 1969]
- ITP basal activity of wild-type enzyme is considerably less sensitive than NO-stimulated wild-type activity; Rattus norvegicus [Chang 2005]
- ITPgammaS; Bos taurus [Gille 2004]
- lauryldimethyl N-oxide; Bos taurus [Fleischman 1979]
- light; Bos taurus [Wolbring 1999]
- LY 83583; Rattus norvegicus [Spyridonidou 2009]
- LY 83583 (i.e. 6-anilino-5,8-quinoledione); Didelphis albiventris [Matsuda 2008]
- LY-83583 (inhibits the enzyme and completely blocks at 5 mM high frequency stimuli at 20 Hz/20 s-induced gLTP in superior cervical ganglia isolated from control rats); Rattus norvegicus [Alzoubi 2009]
- LY83583 (a selective sGC inhibitor); Rattus norvegicus [Coffey 2008]
- lysophosphatidic acid (preincubations for 30 min before assessments of atrial natriuretic peptide-induced cGMP generation reveals inhibitory effects, exerted in a dose-dependent manner, elicits GC-A desensitization, protein kinase A does not block lysophosphatidic acid-induced heterologous desensitization. MEK inhibitor PD 98059 does not protect against the lysophosphatidic acid-mediated decrease in GC-A hormone sensitivity); Mus musculus [Mueller 2006]
- methylene blue; Bos taurus, Canis lupus familiaris, Homo sapiens, Mus musculus, Oryctolagus cuniculus, Ovis aries, Rattus norvegicus, Sus scrofa, Didelphis albiventris [Hoenicka 2008, Matsuda 2008, Spyridonidou 2009]
- methylene blue (a nonspecific sGC inhibitor); Cavia porcellus [Antosova 2008]
- methylene blue (in vivo treatment with the sGC inhibitor methylene blue does not decrease plasmatic and jejunal cGMP levels, nor does it influence the change in electrical filed stimulation-induced relaxation; in vivo treatment with the sGC inhibitor methylene blue does not decrease plasmatic and jejunal cGMP levels, nor does it influence the change in electrical filed stimulation-induced relaxation); Rattus norvegicus [Vanneste 2008]
- methylene blue (inhibits by oxidation of the enzyme's ferrous heme; inhibits by oxidation of the enzyme's ferrous heme); Rattus norvegicus [Fernandes 2008]
- methylene blue (non-specific sGC inhibitor, significantly blocks the capsaicin-induced reduction of mechanical threshold to noxious stimulation of the masseter); Rattus norvegicus [Ro 2007]
- metrizamide; Bos taurus [Fleischman 1979]
- Mg2+ATPgammaS inhibits cyclase activity through a mixed, non-competitive mechanism, only observable under NO stimulation and not under basal conditions; Rattus norvegicus [Chang 2005]
- Mg2+GTPgammaS inhibits cyclase activity through a mixed, non-competitive mechanism, only observable under NO stimulation and not under basal conditions; Rattus norvegicus [Chang 2005]
- N-benzyl-N-(2-chloroethyl)-1-phenoxypropan-2-amine; Bos taurus [James 2009]
- N-methylanthraniloyl-adenosine 5'-[beta,gamma-imido]triphosphate; Bos taurus [Gille 2004]
- N-methylanthraniloyl-ADP; Bos taurus [Gille 2004]
- N-methylanthraniloyl-ATP; Bos taurus [Gille 2004]
- N-methylanthraniloyl-GDP; Bos taurus [Gille 2004]
- N-methylanthraniloyl-GTP; Bos taurus [Gille 2004]
- N-methylanthraniloyl-GTPgammaS; Bos taurus [Gille 2004]
- N-methylanthraniloyl-guanosine 5'-[beta,gamma-imido]triphosphate; Bos taurus [Gille 2004]
- N-methylanthraniloyl-ITPgammaS; Bos taurus [Gille 2004]
- N-methylanthraniloyl-xanthosine 5'-[beta,gamma-imido]triphosphate; Bos taurus [Gille 2004]
- N-methylanthraniloyl-XDP; Bos taurus [Gille 2004]
- NaCl (80% inhibition at 0.2 mM, affects C-type NP 1-53 stimulation of the enzyme); Bos taurus [Alfonzo 2006]
- nitric oxide; Rattus norvegicus [Haase 2010]
- NO (forms stable complexes with Gyc-88E(1-597), inhibits 2fold); Drosophila melanogaster [Huang 2007]
- NO (long acting NO donors pentaerythrityl tetranitrate and isosorbide mononitrate have a significant impact on the regulation of vascular sGC expression and activity, overview); Mus musculus, Oryctolagus cuniculus [Oppermann 2008]
- NS-2028; Tetrahymena thermophila [Bartholomew 2008]
- NS-2028 (a potent sGC inhibitor); Ipomoea nil [Szmidt-Jaworska 2008]
- NS2028; Rattus norvegicus [Spyridonidou 2009]
- O2 (forms stable complexes with Gyc-88E(1-597), inhibits 3.2fold); Drosophila melanogaster [Huang 2007]
- octylamine; Bos taurus [Gorczyca 1994]
- ONE-GC 880MGTTVEPEYFDQVTIYFSDIVG901 (causes ca. 90% inhibition); Rattus norvegicus [Duda 2008]
- ONE-GC 900VGFTTISALSEPIEVVGFLNDL921 (most effective inhibitor, causes ca. 95% inhibition); Rattus norvegicus [Duda 2008]
- oxaloacetate; Rattus norvegicus, Bos taurus [De Jonge 1975, White 1974, Hardman 1969]
- Pb2+; Homo sapiens [Boehme 1974]
- phosphodiesterase inhibitor dipyridamole; Bos taurus [Gorczyca 1994]
- phosphoenolpyruvate; Rattus norvegicus, Bos taurus [De Jonge 1975, White 1974, Hardman 1969]
- polylysine; Bos taurus [Gorczyca 1994]
- potassium thiocyanate; Bos taurus [Fleischman 1979]
- protein phosphatase from spermatozoa; Dictyostelium discoideum [Janssens 1988]
- pyruvate; Caulobacter vibrioides [Sun 1974]
- S-nitrosocysteine (inhibition of sGC activity by S-nitrosocysteine occurs only in parallel with the loss of cellular glutathione suggesting that loss of sGC activity may occur as a result of the severe depletion of the reduced thiol pool that occurs after exposure of cells to S-nitrosocysteine); Homo sapiens [Riego 2009]
- SDS; Bos taurus [Fleischman 1979]
- sGC alpha1 splice variant (inhibits the enzyme, no co-precipitation of the N1-alpha1 sGC with the beta-subunit); Homo sapiens [Sharina 2008]
- Sodium azide; Bos taurus [Fleischman 1979]
- sodium lauryl sarcosinate; Bos taurus [Fleischman 1979]
- sucrose; Dictyostelium discoideum [Janssens 1988]
- superoxide; Homo sapiens, Bos taurus, Canis lupus familiaris, Mus musculus, Oryctolagus cuniculus, Ovis aries, Rattus norvegicus, Sus scrofa [Bruene 1990, Hoenicka 2008]
- tetanus toxin (expression of tetanus toxin in the neurons, that express isozyme Gyc-89Da, blocks their synaptic activity; expression of tetanus toxin in the neurons, that express isozyme Gyc-89Db, blocks their synaptic activity); Drosophila melanogaster [Morton 2008]
- thrombospondin-1 (thrombospondin-1 is a universal inhibitor of sGC, blocking both hemedependent and heme-independent activation); Homo sapiens [Miller 2010]
- Trifluoperazine; Bos taurus [James 2009]
- UTP; Rattus norvegicus, Bos taurus [Zwiller 1981, Krishnan 1978, Gille 2004]
- UTPgammaS; Bos taurus [Gille 2004]
- XDP basal activity of wild-type enzyme is considerably less sensitive than NO-stimulated wild-type activity; Rattus norvegicus [Chang 2005]
- XTP basal activity of wild-type enzyme is considerably less sensitive than NO-stimulated wild-type activity; Rattus norvegicus [Chang 2005]
- zinc (II) protophorphyrin IX (at higher concentrations, 2.5 µM); Bos taurus [Serfass 1998]
- Zn2+; Rattus norvegicus, Homo sapiens, Bos taurus, Caulobacter vibrioides [Zwiller 1981, Boehme 1974, White 1974, Sun 1974, Hardman 1969]
- Zn2+ (0.08 mM, 50% inhibition of the intracellular domain of GCC catalytic activity); Homo sapiens [Vijayachandra 2000]

References:
[Janssens 1988] Janssens, P.M.V.; de Jong, C.C.C. A magnesium-dependent guanylate cyclase in cell-free preparations of Dictyostelium discoideum (1988), Biochem. Biophys. Res. Commun., 150, 405-411.
[Gorczyca 1994] Gorczyca, W.A.; VanHooser, J.P.; Palczewski, K. Nucleotide inhibitors and activators of retinal guanylyl cyclase (1994), Biochemistry, 33, 3217-3222.
[Zwiller 1981] Zwiller, J.; Basset, P.; Mandel, P. Rat brain guanylate cyclase. Purification, amphiphilic properties and immunological characterization (1981), Biochim. Biophys. Acta, 658, 64-75.
[Spruill 1979] Spruill, W.A.; Steiner, A.L.; Earp, H.S. Characterization of rat testicular guanylate cyclase during development (1979), Biochim. Biophys. Acta, 587, 484-494.
[Fleischman 1979] Fleischman, D.; Denisevich, M. Guanylate cyclase of isolated bovine retinal rod axonemes (1979), Biochemistry, 18, 5060-5066.
[Tsai 1978] Tsai, S.C.; Manganiello, V.C.; Vaughan, M. Purification of guanylate cyclase from rat liver supernatant (1978), J. Biol. Chem., 253, 8452-8457.
[Nakane 1978] Nakane, M.; Deguchi, T. Purification and properties of guanylate cyclase from the synaptosomal soluble fraction of rat brain (1978), Biochim. Biophys. Acta, 525, 275-285.
[Krishnan 1978] Krishnan, N.; Fletcher, R.T.; Chader, G.J.; Krishna, G. Characterization of guanylate cyclase of rod outer segments of the bovine retina (1978), Biochim. Biophys. Acta, 523, 506-515.
[Asano 1977] Asano, T.; Hidaka, H. Purification of guanylate cyclase from human platelets and effect of arachidonic acid peroxide (1977), Biochem. Biophys. Res. Commun., 78, 910-918.
[Craven 1976] Craven, P.A.; DeRubertis, F.R. Properties and subcellular distribution of guanylate cyclase activity in rat renal medulla: correlation with tissue content of guanosine 3 ,5 -monophosphate (1976), Biochemistry, 15, 5131-5137.
[Durham 1976] Durham, J.P. Guanylate cyclase: assay and properties of the particulate and supernatant enzymes in mouse parotid (1976), Eur. J. Biochem., 61, 535-544.
[De Jonge 1975] De Jonge, H.R. Properties of guanylate cyclase and levels of cyclic GMP in rat small intestinal villous and crypt cells (1975), FEBS Lett., 55, 143-152.
[Boehme 1974] Boehme, E.; Jung, R.; Mechler, I. Guanylate cyclase in human platelets (1974), Methods Enzymol., 38C, 199-202.
[White 1974] White, A.A.; Zenser, T.V. Preparation and characterization of guanylate cyclase from bovine lung (1974), Methods Enzymol., 38C, 192-195.
[Hakki 1990] Hakki, S.; Sitaramayya, A. Guanylate cyclase from bovine rod outer segments: solubilization, partial purification, and regulation by inorganic pyrophosphate (1990), Biochemistry, 29, 1088-1094.
[Sun 1974] Sun, I.C.; Shapiro, L.; Rosen, O.M. Purification and characterization of guanylate cyclase from Caulobacter crescentus (1974), Biochem. Biophys. Res. Commun., 61, 193-203.
[Hardman 1969] Hardman, J.C.; Sutherland, E.W. Guanyl cyclase, an enzyme catalyzing the formation of guanosine 3 ,5 -monophosphate from guanosine trihosphate (1969), J. Biol. Chem., 244, 6363-6370.
[Serfass 1998] Serfass, L.; Burstyn, J.N. Effect of heme oxygenase inhibitors on soluble guanylyl cyclase activity (1998), Arch. Biochem. Biophys., 359, 8-16.
[Hayashi 1991] Hayashi, F.; Yamazaki, A. Polymorphism in purified guanylate cyclase from vertebrate rod photoreceptors (1991), Proc. Natl. Acad. Sci. USA, 88, 4746-4750.
[Bruene 1990] Bruene, B.; Schmidt, K.U.; Ullrich, V. Activation of soluble guanylate cyclase by carbon monoxide and inhibition by superoxide anion (1990), Eur. J. Biochem., 192, 683-688.
[Wolbring 1999] Wolbring, G.; Baehr, W.; Palczewski, K.; Schnetkamp, P.P. Light inhibition of bovine retinal rod guanylyl cyclase mediated by beta gamma-transducin (1999), Biochemistry, 38, 2611-2616.
[Schrammel 1996] Schrammel, D.; Koesling, D.; Gorren, A.C.F.; Chevion, M.; Schmidt, K.; Mayer, B. Inhibition of purified soluble guanylyl cyclase by copper ions (1996), Biochem. Pharmacol., 52, 1041-1045.
[Koutalos 1995] Koutalos, Y.; Nakatani, K.; Tamura, T.; Yau, K.W. Characterization of guanylate cyclase activity in single retinal rod outer segments (1995), J. Gen. Physiol., 106, 863-890.
[Serfass 2001] Serfass, L.; Carr, H.S.; Aschenbrenner, L.M.; Burstyn, J.N. Calcium ion downregulates soluble guanylyl cyclase activity: Evidence for a two-metal ion catalytic mechanism (2001), Arch. Biochem. Biophys., 387, 47-56.
[Vijayachandra 2000] Vijayachandra, K.; Guruprasad, M.; Bhandari, R.; Manjunath, U.H.; Somesh, B.P.; Srinivasan, N.; Suguna, K.; Visweswariah, S.S. Biochemical characterization of the intracellular domain of the human guanylyl cyclase C receptor provides evidence for a catalytically active homotrimer (2000), Biochemistry, 39, 16075-16083.
[Roelofs 2002] Roelofs, J.; Van Haastert, P.J.M. Characterization of two unusual guanylyl cyclases from Dictyostelium (2002), J. Biol. Chem., 277, 9167-9174.
[Ruiz-Stewart 2004] Ruiz-Stewart, I.; Tiyyagura, S.R.; Lin, J.E.; Kazerounian, S.; Pitari, G.M.; Schulz, S.; Martin, E.; Murad, F.; Waldman, S.A. Guanylyl cyclase is an ATP sensor coupling nitric oxide signaling to cell metabolism (2004), Proc. Natl. Acad. Sci. USA, 101, 37-42.
[Lee 2000] Lee, Y.C.; Martin, E.; Murad, F. Human recombinant soluble guanylyl cyclase: expression, purification, and regulation (2000), Proc. Natl. Acad. Sci. USA, 97, 10763-10768.
[Yamazaki 2005] Yamazaki, M.; Usukura, J.; Yamazaki, R.K.; Yamazaki, A. ATP binding is required for physiological activation of retinal guanylate cyclase (2005), Biochem. Biophys. Res. Commun., 338, 1291-1298.
[Gille 2004] Gille, A.; Lushington, G.H.; Mou, T.C.; Doughty, M.B.; Johnson, R.A.; Seifert, R. Differential inhibition of adenylyl cyclase isoforms and soluble guanylyl cyclase by purine and pyrimidine nucleotides (2004), J. Biol. Chem., 279, 19955-19969.
[Chang 2005] Chang, F.J.; Lemme, S.; Sun, Q.; Sunahara, R.K.; Beuve, A. Nitric oxide-dependent allosteric inhibitory role of a second nucleotide binding site in soluble guanylyl cyclase (2005), J. Biol. Chem., 280, 11513-11519.
[Veltman 2004] Veltman, D.M.; Bosgraaf, L.; van Haastert, P.J.M. Unusual guanylyl cyclases and cGMP signaling in Dictyostelium discoideum (2004), Vitam. Horm., 69, 95-115.
[Woodard 2006] Woodard, G.E.; Zhao, J.; Rosado, J.A. Different effect of ATP on ANP receptor guanylyl cyclase in spontaneously hypertensive and normotensive rats (2006), Acta Physiol. (Oxf.), 188, 195-206.
[Martin 2007] Martin, F.L.; Supaporn, T.; Chen, H.H.; Sandberg, S.M.; Matsuda, Y.; Jougasaki, M.; Burnett, J.C. Distinct roles for renal particulate and soluble guanylyl cyclases in preserving renal function in experimental acute heart failure (2007), Am. J. Physiol. Regul. Integr. Comp. Physiol., 293, R1580-R1585.
[Duda 2008] Duda, T.; Sharma, R.K. ONE-GC membrane guanylate cyclase, a trimodal odorant signal transducer (2008), Biochem. Biophys. Res. Commun., 367, 440-445.
[Huang 2007] Huang, S.H.; Rio, D.C.; Marletta, M.A. Ligand binding and inhibition of an oxygen-sensitive soluble guanylate cyclase, Gyc-88E, from Drosophila (2007), Biochemistry, 46, 15115-15122.
[Ro 2007] Ro, J.Y.; Lee, J.; Capra, N.F.; Zhang, Y. Role of soluble guanylate cyclase in the trigeminal subnucleus caudalis in capsaicin-induced muscle hypersensitivity (2007), Brain Res., 1184, 141-148.
[Mueller 2006] Mueller, D.; Cortes-Dericks, L.; Budnik, L.T.; Brunswig-Spickenheier, B.; Pancratius, M.; Speth, R.C.; Mukhopadhyay, A.K.; Middendorff, R. Homologous and lysophosphatidic acid-induced desensitization of the atrial natriuretic peptide receptor, guanylyl cyclase-A, in MA-10 leydig cells (2006), Endocrinology, 147, 2974-2985.
[Karmakar 2006] Karmakar, S.; Ukil, A.; Mukherjee, S.; Das, P.K. Regulation of guanylyl cyclase by intracellular Ca2+ in relation to the infectivity of the protozoan parasite, Leishmania donovani (2006), Int. J. Biochem. Cell Biol., 38, 1277-1289.
[Yazawa 2006] Yazawa, S.; Tsuchiya, H.; Hori, H.; Makino, R. Functional characterization of two nucleotide-binding sites in soluble guanylate cyclase (2006), J. Biol. Chem., 281, 21763-21770.
[Alfonzo 2006] Alfonzo, M.J.; de Aguilar, E.P.; de Murillo, A.G.; de Villarroel, S.S.; de Alfonzo, R.G.; Borges, A.; de Becemberg, I.L. Characterization of a G protein-coupled guanylyl cyclase-B receptor from bovine tracheal smooth muscle (2006), J. Recept. Signal Transduct. Res., 26, 269-297.
[Jebelovszki 2008] Jebelovszki, E.; Kiraly, C.; Erdei, N.; Feher, A.; Pasztor, E.T.; Rutkai, I.; Forster, T.; Edes, I.; Koller, A.; Bagi, Z. High-fat diet-induced obesity leads to increased NO sensitivity of rat coronary arterioles: role of soluble guanylate cyclase activation (2008), Am. J. Physiol. Heart Circ. Physiol., 294, H2558-H2564.
[Zhou 2008a] Zhou, Z.; Pyriochou, A.; Kotanidou, A.; Dalkas, G.; van Eickels, M.; Spyroulias, G.; Roussos, C.; Papapetropoulos, A. Soluble guanylyl cyclase activation by HMR-1766 (ataciguat) in cells exposed to oxidative stress (2008), Am. J. Physiol. Heart Circ. Physiol., 295, H1763-H1771.
[Knorr 2008] Knorr, A.; Hirth-Dietrich, C.; Alonso-Alija, C.; Haerter, M.; Hahn, M.; Keim, Y.; Wunder, F.; Stasch, J.P. Nitric oxide-independent activation of soluble guanylate cyclase by BAY 60-2770 in experimental liver fibrosis (2008), Arzneimittelforschung, 58, 71-80.
[Coffey 2008] Coffey, M.J.; Phare, S.M.; Luo, M.; Peters-Golden, M. Guanylyl cyclase and protein kinase G mediate nitric oxide suppression of 5-lipoxygenase metabolism in rat alveolar macrophages (2008), Biochim. Biophys. Acta, 1781, 299-305.
[Antosova 2008] Antosova, M.; Strapkova, A.; Turcan, T. Exogenous irritant-induced airway hyperreactivity and inhibition of soluble guanylyl cyclase (2008), Biol. Res. Nurs., 10, 93-101.
[Oppermann 2008] Oppermann, M.; Dao, V.T.; Suvorava, T.; Bas, M.; Kojda, G. Effect of oral organic nitrates on expression and activity of vascular soluble guanylyl cyclase (2008), Br. J. Pharmacol., 155, 335-342.
[Haramis 2008] Haramis, G.; Zhou, Z.; Pyriochou, A.; Koutsilieris, M.; Roussos, C.; Papapetropoulos, A. cGMP-independent anti-tumour actions of the inhibitor of soluble guanylyl cyclase, ODQ, in prostate cancer cell lines (2008), Br. J. Pharmacol., 155, 804-813.
[Hoenicka 2008] Hoenicka, M.; Schmid, C. Cardiovascular effects of modulators of soluble guanylyl cyclase activity (2008), Cardiovasc. Hematol. Agents Med. Chem., 6, 287-301.
[Ruiz-Torres 2009] Ruiz-Torres, M.P.; Griera, M.; Chamorro, A.; Diez-Marques, M.L.; Rodriguez-Puyol, D.; Rodriguez-Puyol, M. Tirofiban increases soluble guanylate cyclase in rat vascular walls: pharmacological and pathophysiological consequences (2009), Cardiovasc. Res., 82, 125-132.
[Ribeiro 2008] Ribeiro, M.; Straub, V.A.; Schofield, M.; Picot, J.; Benjamin, P.R.; OShea, M.; Korneev, S.A. Characterization of NO-sensitive guanylyl cyclase: expression in an identified interneuron involved in NO-cGMP-dependent memory formation (2008), Eur. J. Neurosci., 28, 1157-1165.
[Dhaese 2008a] Dhaese, I.; Vanneste, G.; Sips, P.; Buys, E.; Brouckaert, P.; Lefebvre, R.A. Involvement of soluble guanylate cyclase alpha1 and alpha2, and SKCa channels in NANC relaxation of mouse distal colon (2008), Eur. J. Pharmacol., 589, 251-259.
[Jankowska 2008] Jankowska, A.; Burczy?ska, B.; Duda, T.; Warchol, J.B. Rod outer segment membrane guanylate cyclase type 1 (ROS-GC1) calcium-modulated transduction system in the sperm (2008), Fertil. Steril., 93, 904-912.
[Bolin 2009] Bolin, C.; Cardozo-Pelaez, F. Characterization of oxidized guanosine 5-triphosphate as a viable inhibitor of soluble guanylyl cyclase (2009), Free Radic. Biol. Med., 46, 828-835.
[Matsuda 2008] Matsuda, N.M.; Lemos, M.C.; Feitosa, R.L. The effect of guanylate cyclase inhibitors on non-adrenergic and non-cholinergic neurogenic relaxations of the South American opossum lower esophageal sphincter (2008), Fundam. Clin. Pharmacol., 22, 299-304.
[Sharina 2008] Sharina, I.G.; Jelen, F.; Bogatenkova, E.P.; Thomas, A.; Martin, E.; Murad, F. Alpha1 soluble guanylyl cyclase (sGC) splice forms as potential regulators of human sGC activity (2008), J. Biol. Chem., 283, 15104-15113.
[Roy 2008] Roy, B.; Halvey, E.J.; Garthwaite, J. An enzyme-linked receptor mechanism for nitric oxide-activated guanylyl cyclase (2008), J. Biol. Chem., 283, 18841-18851.
[Hu 2008] Hu, X.; Murata, L.B.; Weichsel, A.; Brailey, J.L.; Roberts, S.A.; Nighorn, A.; Montfort, W.R. Allostery in recombinant soluble guanylyl cyclase from Manduca sexta (2008), J. Biol. Chem., 283, 20968-20977.
[Peshenko 2008] Peshenko, I.V.; Olshevskaya, E.V.; Dizhoor, A.M. Binding of guanylyl cyclase activating protein 1 (GCAP1) to retinal guanylyl cyclase (RetGC1). The role of individual EF-hands (2008), J. Biol. Chem., 283, 21747-21757.
[Maron 2009] Maron, B.A.; Zhang, Y.Y.; Handy, D.E.; Beuve, A.; Tang, S.S.; Loscalzo, J.; Leopold, J.A. Aldosterone increases oxidant stress to impair guanylyl cyclase activity by cysteinyl thiol oxidation in vascular smooth muscle cells (2009), J. Biol. Chem., 284, 7665-7672.
[Morton 2008] Morton, D.B.; Stewart, J.A.; Langlais, K.K.; Clemens-Grisham, R.A.; Vermehren, A. Synaptic transmission in neurons that express the Drosophila atypical soluble guanylyl cyclases, Gyc-89Da and Gyc-89Db, is necessary for the successful completion of larval and adult ecdysis (2008), J. Exp. Biol., 211, 1645-1656.
[Fusi 2008] Fusi, F.; Ferrara, A.; Koorbanally, C.; Crouch, N.R.; Mulholland, D.A.; Sgaragli, G. Vascular myorelaxing activity of isolates from South African Hyacinthaceae partly mediated by activation of soluble guanylyl cyclase in rat aortic ring preparations (2008), J. Pharm. Pharmacol., 60, 489-497.
[Fernandes 2008] Fernandes, D.; de Sordi, R.; Pacheco, L.K.; Nardi, G.M.; Heckert, B.T.; Villela, C.G.; Lobo, A.R.; Barja-Fidalgo, C.; Assreuy, J. Late but not early inhibition of soluble guanylate cyclase decreases mortality in a rat sepsis model (2008), J. Pharmacol. Exp. Ther., 328, 991-999.
[Szmidt-Jaworska 2008] Szmidt-Jaworska, A.; Jaworski, K.; Kopcewicz, J. Effect of light on soluble guanylyl cyclase activity in Pharbitis nil seedlings (2008), J. Photochem. Photobiol. B Biol., 93, 9-15.
[Mayer 2008] Mayer, B.; Kleschyov, A.L.; Stessel, H.; Russwurm, M.; Munzel, T.; Koesling, D.; Schmidt, K. Inactivation of soluble guanylate cyclase by stoichiometric S-nitrosation (2008), Mol. Pharmacol., 75, 886-891.
[Alzoubi 2009] Alzoubi, K.H.; Alkadhi, K.A. Calmodulin and guanylyl cyclase inhibitors block the in vivo expression of gLTP in sympathetic ganglia from chronically stressed rats (2009), Neurosci. Res., 63, 95-99.
[Bartholomew 2008] Bartholomew, J.; Reichart, J.; Mundy, R.; Recktenwald, J.; Keyser, S.; Riddle, M.; Kuruvilla, H. GTP avoidance in Tetrahymena thermophila requires tyrosine kinase activity, intracellular calcium, NOS, and guanylyl cyclase (2008), Purinergic Signal., 4, 171-181.
[Vanneste 2008] Vanneste, G.; Van Nassauw, L.; Kalfin, R.; Van Colen, I.; Elinck, E.; Van Crombruggen, K.; Timmermans, J.P.; Lefebvre, R.A. Jejunal cholinergic, nitrergic, and soluble guanylate cyclase activity in postoperative ileus (2008), Surgery, 144, 410-426.
[Morbidelli 2010] Morbidelli, L.; Pyriochou, A.; Filippi, S.; Vasileiadis, I.; Roussos, C.; Zhou, Z.; Loutrari, H.; Waltenberger, J.; Stoessel, A.; Giannis, A.; Ziche, M.; Papapetropoulos, A. The soluble guanylyl cyclase inhibitor NS-2028 reduces vascular endothelial growth factor-induced angiogenesis and permeability (2010), Am. J. Physiol. Regul. Integr. Comp. Physiol., 298, R824-R832.
[Spyridonidou 2009] Spyridonidou, K.; Fousteris, M.; Antonia, M.; Chatzianastasiou, A.; Papapetropoulos, A.; Nikolaropoulos, S. Tricyclic indole and dihydroindole derivatives as new inhibitors of soluble guanylate cyclase (2009), Bioorg. Med. Chem. Lett., 19, 4810-4813.
[von Wantoch Rekowski 2010] von Wantoch Rekowski, M.; Pyriochou, A.; Papapetropoulos, N.; Stoessel, A.; Papapetropoulos, A.; Giannis, A. Synthesis and biological evaluation of oxadiazole derivatives as inhibitors of soluble guanylyl cyclase (2010), Bioorg. Med. Chem., 18, 1288-1296.
[James 2009] James, L.R.; Griffiths, C.H.; Garthwaite, J.; Bellamy, T.C. Inhibition of nitric oxide-activated guanylyl cyclase by calmodulin antagonists (2009), Br. J. Pharmacol., 158, 1454-1464.
[Miller 2010] Miller, T.W.; Isenberg, J.S.; Roberts, D.D. Thrombospondin-1 is an inhibitor of pharmacological activation of soluble guanylate cyclase (2010), Br. J. Pharmacol., 159, 1542-1547.
[Riego 2009] Riego, J.A.; Broniowska, K.A.; Kettenhofen, N.J.; Hogg, N. Activation and inhibition of soluble guanylyl cyclase by S-nitrosocysteine: involvement of amino acid transport system L (2009), Free Radic. Biol. Med., 47, 269-274.
[Haase 2010] Haase, N.; Haase, T.; Kraehling, J.R.; Behrends, S. Direct fusion of subunits of heterodimeric nitric oxide sensitive guanylyl cyclase leads to functional enzymes with preserved biochemical properties: evidence for isoform specific activation by ciguates (2010), Biochem. Pharmacol., 80, 1676-1683.
[Peshenko 2011] Peshenko, I.V.; Olshevskaya, E.V.; Savchenko, A.B.; Karan, S.; Palczewski, K.; Baehr, W.; Dizhoor, A.M. Enzymatic properties and regulation of the native isozymes of retinal membrane guanylyl cyclase (RetGC) from mouse photoreceptors (2011), Biochemistry, 50, 5590-5600.
[Ramanathan 2011] Ramanathan, S.; Mazzalupo, S.; Boitano, S.; Montfort, W.R. Thrombospondin-1 and angiotensin II inhibit soluble guanylyl cyclase through an increase in intracellular calcium concentration (2011), Biochemistry, 50, 7787-7799.
[Robinson 2011] Robinson, J.W.; Potter, L.R. ATP potentiates competitive inhibition of guanylyl cyclase A and B by the staurosporine analog, Go6976: Reciprocal regulation of ATP and GTP binding (2011), J. Biol. Chem., 286, 33841-33844.